MNXR116646: RXN-11009.c

Reaction: diphosphate (MNXM11) + H(+) (MNXM1) + putrebactin (MNXM21398) + AMP (MNXM728294) = pre-putrebactin (MNXM12731) + ATP (MNXM3)
Mass and charge balanced.
Compounds:
- diphosphate (MNXM11; chebi:33019), HO7P2, charge -3, SMILES [H]OP(=O)([O-])OP(=O)([O-])[O-]
- H(+) (MNXM1; mnx:PROTON), H, charge 1, SMILES [H+]
- putrebactin (MNXM21398; chebi:50432), C16H28N4O6, charge 0, SMILES O=C1CCC(=O)N(O)CCCCNC(=O)CCC(=O)N(O)CCCCN1
- AMP (MNXM728294; chebi:456215), C10H12N5O7P, charge -2, SMILES NC1=NC=NC2=C1N=CN2[C@@H]1O[C@H](COP(=O)([O-])[O-])[C@@H](O)[C@H]1O
- pre-putrebactin (MNXM12731; chebi:229777), C16H30N4O7, charge 0, SMILES [NH3+]CCCCN(O)C(=O)CCC(=O)NCCCCN(O)C(=O)CCC(=O)[O-]
- ATP (MNXM3; chebi:30616), C10H12N5O13P3, charge -4, SMILES NC1=NC=NC2=C1N=CN2[C@@H]1O[C@H](COP(=O)([O-])OP(=O)([O-])OP(=O)([O-])[O-])[C@@H](O)[C@H]1O
EC numbers: 6.3.2; 6.3.2.63 (putrebactin synthase)

The same reaction in each source database:
- KEGG R13316: ATP + Pre-putrebactin <=> AMP + Diphosphate + Putrebactin
- MetaCyc RXN-11009: pre-putrebactin + ATP => H+ + putrebactin + AMP + diphosphate
- Rhea 79287: pre-putrebactin + ATP = putrebactin + AMP + diphosphate + H(+)
- ModelSEED rxn21309 (RXN-11009.c): ATP + pre-putrebactin = PPi + AMP + 2 H+ + putrebactin
